REP1 (SGD:S000029675)
GO-CAM causal activity model. Organism: Saccharomyces cerevisiae S288C.

Annotated activities:
- REP1 acts in intracellular protein localization (input REP2) [direct assay: PMID 23555963]
- REP1 acts occurs in nuclear chromosome [direct assay: PMID 37812641]
- REP2 acts occurs in nuclear chromosome [direct assay: PMID 37812641]
- REP1 acts in 2-micrometer plasmid partitioning [direct assay: PMID 27492289]
- REP1 has protein binding; input RAF1 [physical interaction: PMID 28472368]
Other statements:
- REP1 (located in nucleus) [direct assay: PMID 3542994]